Summary diagram for the promotive effects of S
Transcriptome analysis reveals changes in lignin and flavonoid biosynthesis in Serendipita indica colonized Tartary buckwheat. Wenjing Wang, et al. Front Plant Sci. 2025;16(NA). PMC12176773, F9

Summary diagram for the promotive effects of S. indica on tartarybuckwheat growth. Yellow and green arrows indicate the flavonoid biosynthesis pathway and lignin biosynthesis pathway, respectively. Red and green boxes indicate up and down regulation of gene expression

Possible Homo sapiens genes, matched automatically to the figure's text: LYST, PAM, LRIT1, SHCBP1, CAD, DFFB, ACOD1
